Functional roles, each with the reactions it catalyses.

Acetate kinase (EC 2.7.2.1)
  ATP + Acetate <=> ADP + Acetylphosphate (rxn00225)
  ATP + Propionate <=> ADP + Propionyl phosphate (rxn00985)
Phosphate acetyltransferase (EC 2.3.1.8)
  Phosphate + Acetyl-CoA <=> CoA + Acetylphosphate (rxn00173)
  Phosphate + Propionyl-CoA <=> CoA + Propionyl phosphate (rxn00670)
Acetaldehyde dehydrogenase (acetylating) (EC 1.2.1.10)
  NAD + CoA + Acetaldehyde <=> NADH + Acetyl-CoA + H+ (rxn00171)
Ethanolamine ammonia-lyase heavy chain (EC 4.3.1.7)
  Aminoethanol => NH3 + Acetaldehyde (rxn00539)
Ethanolamine ammonia-lyase light chain (EC 4.3.1.7)
  Aminoethanol => NH3 + Acetaldehyde (rxn00539)
Ethanolamine permease
  H+ [outside] + Aminoethanol [outside] <=> H+ [inside] + Aminoethanol [inside] (rxn05551)

Name of this SEED subsystem: Ethanolamine utilization
Class: Carbohydrates > Sugar alcohols